MNXR168010: reaction in the MetaNetX namespace

Reaction: episterol + an acyl-CoA = an episterol ester + CoA
Not balanced or not checked.
Compounds:
- episterol (MNXM1370094; chebi:23929), C28H46O, charge 0, SMILES C=C(CC[C@@H](C)[C@H]1CC[C@H]2C3=CC[C@H]4C[C@@H](O)CC[C@]4(C)[C@H]3CC[C@]12C)C(C)C
- an acyl-CoA (MNXM729257; chebi:58342), C22H31N7O17P3S*, charge -4, SMILES [*]C(=O)SCCNC(=O)CCNC(=O)[C@H](O)C(C)(C)COP(=O)([O-])OP(=O)([O-])OC[C@H]1O[C@@H](N2C=NC3=C2N=CN=C3N)[C@H](O)[C@@H]1OP(=O)([O-])[O-]
- an episterol ester (MNXM52366; chebi:52393), C29H45O2*, charge 0, SMILES [*]C(=O)O[C@H]1CC[C@]2(C)C3CC[C@]4(C)[C@@H]([C@H](C)CCC(=C)C(C)C)CC[C@H]4C3=CC[C@H]2C1
- CoA (MNXM727276; chebi:57287), C21H32N7O16P3S, charge -4, SMILES CC(C)(COP(=O)([O-])OP(=O)([O-])OC[C@H]1O[C@@H](N2C=NC3=C2N=CN=C3N)[C@H](O)[C@@H]1OP(=O)([O-])[O-])[C@@H](O)C(=O)NCCC(=O)NCCS

The same reaction in each source database:
- Rhea 41480: episterol + an acyl-CoA = an episterol ester + CoA
